diphosphoinositol-polyphosphate diphosphatase
Rhea reaction RHEA:22384

Enzyme classification: EC 3.6.1.52, diphosphoinositol-polyphosphate diphosphatase
Equation: 5-diphospho-1D-myo-inositol 1,2,3,4,6-pentakisphosphate + H2O = 1D-myo-inositol hexakisphosphate + phosphate + H(+)
Left side:
- 5-diphospho-1D-myo-inositol 1,2,3,4,6-pentakisphosphate [5-diphospho-1D-myo-inositol pentakisphosphate(13−)]: CHEBI:58628; formula C6H6O27P7, charge -13; SMILES O=P([O-])([O-])O[C@H]1[C@@H](OP(=O)([O-])[O-])[C@H](OP(=O)([O-])[O-])[C@@H](OP(=O)([O-])OP(=O)([O-])[O-])[C@H](OP(=O)([O-])[O-])[C@H]1OP(=O)([O-])[O-]
- H2O [water]: CHEBI:15377; formula H2O, charge 0; SMILES O
Right side:
- 1D-myo-inositol hexakisphosphate [myo-inositol hexakisphosphate(12−)]: CHEBI:58130; formula C6H6O24P6, charge -12; SMILES O=P([O-])([O-])O[C@H]1[C@H](OP(=O)([O-])[O-])[C@@H](OP(=O)([O-])[O-])[C@H](OP(=O)([O-])[O-])[C@@H](OP(=O)([O-])[O-])[C@H]1OP(=O)([O-])[O-]
- phosphate [hydrogenphosphate]: CHEBI:43474; formula HO4P, charge -2; SMILES O=P([O-])([O-])O
- H(+) [hydron]: CHEBI:15378; formula H, charge 1; SMILES [H+]
Reaction SMILES (left to right): O=P([O-])([O-])O[C@H]1[C@@H](OP(=O)([O-])[O-])[C@H](OP(=O)([O-])[O-])[C@@H](OP(=O)([O-])OP(=O)([O-])[O-])[C@H](OP(=O)([O-])[O-])[C@H]1OP(=O)([O-])[O-].[H]O[H]>>O=P([O-])([O-])O[C@H]1[C@H](OP(=O)([O-])[O-])[C@@H](OP(=O)([O-])[O-])[C@H](OP(=O)([O-])[O-])[C@@H](OP(=O)([O-])[O-])[C@H]1OP(=O)([O-])[O-].O=P([O-])([O-])O.[H+]
Status: approved, chemically balanced.
Gene Ontology function: GO:0052845 inositol-5-diphosphate-1,2,3,4,6-pentakisphosphate diphosphatase activity
Cross-references: Reactome R-HSA-1855198.3; MetaCyc RXN-10964; KEGG R05779

Enzymes curated in Swiss-Prot (22 proteins, 9 organisms):
- Arabidopsis thaliana (Mouse-ear cress): DSP3, Inositol diphosphatase DSP3 (Q681Z2; physiological direction left-to-right; experimental; PMID:35640071); DSP2, Inositol diphosphatase DSP2 (Q84MD6; physiological direction left-to-right; experimental; PMID:35640071); DSP4, Inositol diphosphatase DSP4 (Q940L5; physiological direction left-to-right; experimental; PMID:35640071); DSP5, Inositol diphosphatase DSP5 (Q9FFD7; physiological direction left-to-right; experimental; PMID:35640071); DSP1, Inositol diphosphatase DSP1 (Q9ZVN4; physiological direction left-to-right; experimental; PMID:35468885, PMID:35640071)
- Homo sapiens (Human): NUDT3, Diphosphoinositol polyphosphate phosphohydrolase 1 (O95989; experimental; PMID:10585413, PMID:12370170, PMID:34788624, PMID:9822604); NUDT10, Diphosphoinositol polyphosphate phosphohydrolase 3-alpha (Q8NFP7; physiological direction left-to-right; experimental; PMID:12105228); NUDT11, Diphosphoinositol polyphosphate phosphohydrolase 3-beta (Q96G61; physiological direction left-to-right; experimental; PMID:12105228); NUDT4, Diphosphoinositol polyphosphate phosphohydrolase 2 (Q9NZJ9; physiological direction left-to-right; experimental; PMID:10777568)
- Mus musculus (Mouse): Nudt10, Diphosphoinositol polyphosphate phosphohydrolase 3-alpha (P0C027; physiological direction left-to-right; experimental; PMID:12689335); Nudt11, Diphosphoinositol polyphosphate phosphohydrolase 3-beta (P0C028; physiological direction left-to-right; by similarity); Nudt4, Diphosphoinositol polyphosphate phosphohydrolase 2 (Q8R2U6; physiological direction left-to-right; by similarity); Nudt3, Diphosphoinositol polyphosphate phosphohydrolase 1 (Q9JI46; experimental; PMID:15212765)
- Rattus norvegicus (Rat): Nudt3, Diphosphoinositol polyphosphate phosphohydrolase 1 (Q566C7; experimental; PMID:9822604); Nudt4, Diphosphoinositol polyphosphate phosphohydrolase 2 (Q99MY2; physiological direction left-to-right; by similarity)
- Saccharomyces cerevisiae (strain ATCC 204508 / S288c) (Baker's yeast): SIW14, Inositol diphosphatase SIW14 (P53965; physiological direction left-to-right; experimental; PMID:26828065, PMID:29540476, PMID:35640071)
- Schizosaccharomyces pombe (strain 972 / ATCC 24843) (Fission yeast): siw14, Inositol diphosphatase siw14 (Q9UUF3; physiological direction left-to-right; experimental; PMID:37772819)
- Bos taurus (Bovine): NUDT3, Diphosphoinositol polyphosphate phosphohydrolase 1 (A2VE79; by similarity); NUDT11, Diphosphoinositol polyphosphate phosphohydrolase 3-beta (Q58CW0; physiological direction left-to-right; by similarity)
- Oryza sativa subsp. japonica (Rice): DSP2, Inositol diphosphatase DSP2 (Q0DX67; physiological direction left-to-right; by similarity); DSP1, Inositol diphosphatase DSP1 (Q6K461; physiological direction left-to-right; by similarity)
- Pongo abelii (Sumatran orangutan) (Pongo pygmaeus abelii): NUDT4, Diphosphoinositol polyphosphate phosphohydrolase 2 (Q5RAF0; physiological direction left-to-right; by similarity)

Literature: PMID:9822604, PMID:35468885, PMID:35640071, PMID:37772819, PMID:29540476, PMID:10777568
